A KEGG ortholog group

Reactions catalysed
- UDP-glucose + 1,2-Diacyl-sn-glycerol <=> UDP + 1,2-Diacyl-3-alpha-D-glucosyl-sn-glycerol (R10850)
- UDP-D-glucose + 1,2-Diacyl-sn-glycerol <=> UDP + alpha-Glc-DAG (R12902)

Pathways
- Teichoic acid biosynthesis (map00552)
- Glycerolipid metabolism (map00561)
- Metabolic pathways (map01100)

Functional classification
- KEGG Orthology (KO) > Brite Hierarchies > Protein families: metabolism > Glycosyltransferases
- Enzymes > 2. Transferases > 2.4  Glycosyltransferases > 2.4.1  Hexosyltransferases > 2.4.1.337  this ortholog
- Glycosyltransferases > Glycolipid biosynthesis > Glycoglycerolipid

Name of this ortholog: 1,2-diacylglycerol 3-alpha-glucosyltransferase
KEGG ortholog K19002
Symbol: mgs, bgsB
EC: 2.4.1.337

Cross-references
- COG: COG0438
- GO: 0047228
- CAZy: GT4

References
- Berg S et al. Sequence properties of the 1,2-diacylglycerol 3-glucosyltransferase from Acholeplasma laidlawii membranes. Recognition of a large group of lipid glycosyltransferases in eubacteria and archaea. J Biol Chem 276:22056-63 (2001) doi:10.1074/jbc.M102576200
- Theilacker C et al. Deletion of the glycosyltransferase bgsB of Enterococcus faecalis leads to a complete loss of glycolipids from the cell membrane and to impaired biofilm formation. BMC Microbiol 11:67 (2011) doi:10.1186/1471-2180-11-67
